Type: protein
Organism: Homo sapiens

Targets:
- [this protein] represses the expression of EPAS1 by transcriptional regulation. PMID 21479871
- [this protein] represses the expression of HIF1A by transcriptional regulation. PMID 21479871

Regulator: HIF3A
Identifier: Q9Y2N7
Protein name: Hypoxia-inducible factor 3-alpha